L-arginine biosynthesis in Nitrosomonas eutropha (strain DSM 101675 / C91 / Nm57)

Class: Amino-acid biosynthesis

Sub-pathway: L-arginine from L-ornithine and carbamoyl phosphate
Step 1 of 3: Ornithine carbamoyltransferase, gene argF (Neut_2066), UniProt Q0AEE3, EC 2.1.3.3
  carbamoyl phosphate + L-ornithine = L-citrulline + phosphate + H(+) [RHEA:19513]
  Location: Cytoplasm
  Evidence for the pathway: by sequence model
Step 2 of 3: Argininosuccinate synthase, gene argG (Neut_2065), UniProt Q0AEE4, EC 6.3.4.5
  L-citrulline + L-aspartate + ATP = 2-(N(omega)-L-arginino)succinate + AMP + diphosphate + H(+) [RHEA:10932]
  Location: Cytoplasm
  Evidence for the pathway: by sequence model
Step 3 of 3: Argininosuccinate lyase, gene argH (Neut_1269), UniProt Q0AGL1, EC 4.3.2.1
  2-(N(omega)-L-arginino)succinate = fumarate + L-arginine [RHEA:24020]
  Location: Cytoplasm
  Evidence for the pathway: by sequence model

Sub-pathway: N(2)-acetyl-L-ornithine from L-glutamate
Step 2 of 4: Acetylglutamate kinase, gene argB (Neut_2384), UniProt Q0ADI4, EC 2.7.2.8
  N-acetyl-L-glutamate + ATP = N-acetyl-L-glutamyl 5-phosphate + ADP [RHEA:14629]
  Location: Cytoplasm
  Function: Catalyzes the ATP-dependent phosphorylation of N-acetyl-L-glutamate.
  Evidence for the pathway: by sequence model
Step 3 of 4: N-acetyl-gamma-glutamyl-phosphate reductase, gene argC (Neut_0764), UniProt Q0AHZ8, EC 1.2.1.38
  N-acetyl-L-glutamate 5-semialdehyde + phosphate + NADP(+) = N-acetyl-L-glutamyl 5-phosphate + NADPH + H(+) [RHEA:21588]
  Location: Cytoplasm
  Evidence for the pathway: by sequence model
